MNXR104704: Triacylglycerol acylhydrolase (18:1(9Z)/18:1(9Z)/18:1(9Z))

Reaction: (9Z)-octadecenoate (MNXM1364393) + 1,2-Diacyl-sn-glycerol (1,2-di-(9Z)-octadecenoyl, 18:1(9Z)/18:1(9Z)) (MNXM145565) = Triacylglycerol (18:1(9Z)/18:1(9Z)/18:1(9Z)) (MNXM145932) + H2O (WATER)
Not balanced or not checked.
Compounds:
- (9Z)-octadecenoate (MNXM1364393; chebi:30823), C18H33O2, charge -1, SMILES CCCCCCCC/C=C\CCCCCCCC(=O)[O-]
- 1,2-Diacyl-sn-glycerol (1,2-di-(9Z)-octadecenoyl, 18:1(9Z)/18:1(9Z)) (MNXM145565; biggM:12dgr1819Z1819Z)
- Triacylglycerol (18:1(9Z)/18:1(9Z)/18:1(9Z)) (MNXM145932; biggM:tag1819Z1819Z1819Z)
- H2O (WATER; mnx:WATER), H2O, charge 0, SMILES [H]O[H]

The same reaction in each source database:
- BiGG TAGAH1819Z1819Z1819Z (Triacylglycerol acylhydrolase (18:1(9Z)/18:1(9Z)/18:1(9Z))): H+ + 1,2-Diacyl-sn-glycerol (1,2-di-(9Z)-octadecenoyl, 18:1(9Z)/18:1(9Z)) + Octadecenoate (18:1(9Z)) = H2O H2O + Triacylglycerol (18:1(9Z)/18:1(9Z)/18:1(9Z))
- ModelSEED rxn35132 (triacylglycerol acylhydrolase (18:1(9Z)/18:1(9Z)/18:1(9Z)); R_TAGAH1819Z1819Z1819Z): H2O + Triacylglycerol (18:1(9Z)/18:1(9Z)/18:1(9Z)) = H+ + 1,2-Diacyl-sn-glycerol (1,2-di-(9Z)-octadecenoyl, 18:1(9Z)/18:1(9Z)) + octadecenoate (18:1(9Z))
